Pathway: (R)-pantothenate biosynthesis
Organism: Ruegeria pomeroyi (strain ATCC 700808 / DSM 15171 / DSS-3) (Silicibacter pomeroyi)

Class: Cofactor biosynthesis

Sub-pathway: (R)-pantoate from 3-methyl-2-oxobutanoate
Step 1 of 2: 3-methyl-2-oxobutanoate hydroxymethyltransferase, gene panB (SPO0102), UniProt Q5LWP5, EC 2.1.2.11
  (6R)-5,10-methylene-5,6,7,8-tetrahydrofolate + 3-methyl-2-oxobutanoate + H2O = 2-dehydropantoate + (6S)-5,6,7,8-tetrahydrofolate [RHEA:11824]
  Cofactors: Mg(2+)
  Location: Cytoplasm
  Function: Catalyzes the reversible reaction in which hydroxymethyl group from 5,10-methylenetetrahydrofolate is transferred onto alpha-ketoisovalerate to form ketopantoate.
  Evidence for the pathway: by sequence model

Sub-pathway: (R)-pantothenate from (R)-pantoate and beta-alanine
Step 1 of 1: Pantothenate synthetase, gene panC (SPO0103), UniProt Q5LWR2, EC 6.3.2.1
  (R)-pantoate + beta-alanine + ATP = (R)-pantothenate + AMP + diphosphate + H(+) [RHEA:10912]
  Location: Cytoplasm
  Function: Catalyzes the condensation of pantoate with beta-alanine in an ATP-dependent reaction via a pantoyl-adenylate intermediate.
  Evidence for the pathway: by sequence model
